Organism: Pseudomonas aeruginosa PAO1
Location: Unknown
General function: metabolic process
Specific function: catalytic activity

Protein: hypothetical protein (PA3251)